Fast, Potent Pharmacological Expansion of Endogenous Hes3+/Sox2+ Cells in the Adult Mouse and Rat Hippocampus
Fast, Potent Pharmacological Expansion of Endogenous Hes3+/Sox2+ Cells in the Adult Mouse and Rat Hippocampus. Simone Pacioni, et al. PLoS One. 2012;7(12):e51630. PMC3518467, Figure 1

Different STAT3 phosphorylation states affect different properties of neural stem cells: serine phosphorylation induces survival whereas tyrosine phosphorylation induces differentiation. STAT3-serine phosphorylation can be induced by ligands of the Notch and Tie2 receptors, both of which are produced by vascular endothelial cells. Insulin also induces STAT3-serine phosphorylation. STAT3-tyrosine phosphorylation is induced by the JAK kinase. For a more detailed analysis of the signaling, please see Masjkur et al (In Press).

Candidate Homo sapiens genes, from OCR of the figure and alias matching: GFAP, STAT3, MTOR, HES3
